Uba1 (MGI:MGI:98890)
Organism: Mus musculus
Type: Gene Ontology causal activity model

Annotated activities:
- Uba1 has protein binding; input Rabl2; occurs in testis [physical interaction: PMID 23055941]
- Uba1 has ubiquitin activating enzyme activity [sequence orthology: GO_REF:0000008]